Organism: Homo sapiens

Steps (the source gives no order; links and order are inferred where one step's product is used by another):

Step 1. Transport
Inputs: calcium
Outputs: calcium [cytoplasm]
Catalysed by: HBX [cytoplasm]
Inhibitors (-): HBXIP (LAMTOR5)
Next: step 14, step 3

Step 2. Transport
Inputs: calcium
Outputs: calcium [cytoplasm]
Catalysed by: thapsigargin | valinomycin
Inhibitors (-): ciclosporin (jp14) | CGP37157
Next: step 14, step 3

Step 3. Complex assembly
Inputs: CaM + calcium [cytoplasm]
Outputs: CaM/Ca ++
Where:
  CaM = any of Similar to CaM1, Similar to CaM2, CaM1, CaM2 (CAMK2B), CaM3, Similar to CaM3
  CaM/Ca ++ = complex of CaM, calcium
Next: step 4

Step 4.
Inputs: PYK2/SRC {form 2}
Outputs: PYK2/SRC {active}
Catalysed by: CaM/Ca ++
Where:
  PYK2/SRC {form 2} = complex of PYK2 (PTK2B), SRC
  PYK2/SRC {active} = complex of PYK2 (PTK2B), SRC
Next: step 5, viral genome replication

Step 5.
Inputs: SHC/GRB2/SOS-1
Outputs: SHC/GRB2/SOS-1 {active}
Catalysed by: PYK2/SRC {active}
Where:
  SHC/GRB2/SOS-1 = complex of GRB2, SHC (SHC1), Sos1
  SHC/GRB2/SOS-1 {active} = complex of GRB2, SHC (SHC1), Sos1
Next: step 6

Step 6.
Inputs: RAS (HRAS) + gtp
Outputs: RAS (HRAS) {active} + guanosine diphosphate
Catalysed by: SHC/GRB2/SOS-1 {active}
Next: step 7

Step 7.
Inputs: RAF1
Outputs: RAF1 {active}
Catalysed by: RAS (HRAS) {active}
Next: step 8

Step 8.
Inputs: MEK1 (MAP2K1)
Outputs: MEK1 (MAP2K1) {active}
Catalysed by: RAF1 {active}
Next: step 9

Step 9.
Inputs: ERK1 (MAPK3)
Outputs: ERK1 (MAPK3) {active} [cytoplasm]
Catalysed by: MEK1 (MAP2K1) {active}
Next: step 10

Step 10. Transport
Inputs: ERK1 (MAPK3) {active} [cytoplasm]
Outputs: ERK1 (MAPK3) {active} [nucleus]
Next: step 11

Step 11.
Inputs: c-JUN
Outputs: c-JUN {active}
Takes place in: nucleus
Catalysed by: ERK1 (MAPK3) {active}
Inhibitors (-): CK-II (CSNK2A1)
Next: step 12

Step 12. Complex assembly
Inputs: c-FOS {active} + c-JUN {active}
Outputs: AP-1 {active}
Takes place in: nucleus
Where:
  AP-1 {active} = complex of c-FOS, c-JUN
Next: step 13

Step 13. Gene expression
Activators (+): AP-1 {active} [nucleus]

Step 14. Complex assembly
Inputs: calcium [cytoplasm] + BAPTA-AM
Outputs: BAPTA-AM/Ca ++
Where:
  BAPTA-AM/Ca ++ = complex of calcium, BAPTA-AM

Step 15. Transport
Inputs: HBX [cytoplasm]
Outputs: HBX [nucleus]
Inhibitors (-): HBXIP (LAMTOR5)
Next: step 16

Step 16.
Inputs: CREB/CREB
Outputs: CREB/CREB {active}
Catalysed by: HBX [nucleus]
Where:
  CREB/CREB = complex of 2 CREB (CREB1)
  CREB/CREB {active} = complex of 2 CREB (CREB1)

Participating genes (15): CAMK2B, CREB1, CSNK2A1, FOS, GRB2, HRAS, JUN, LAMTOR5, MAP2K1, MAPK3, PTK2B, RAF1, SHC1, SOS1, SRC

Pathway: calcium signaling by hbx of hepatitis b virus
BioCarta (as imported by the Pathway Interaction Database) hbxpathway

Outcomes:
- viral genome replication: activators (+): PYK2/SRC {active}